A pathway curated in 1 organisms.

Members:
- Actinorhodin polyketide putative beta-ketoacyl synthase 1 (EC 2.3.1.-), 1 protein
- Actinorhodin polyketide synthase acyl carrier protein, 1 protein
- Actinorhodin polyketide synthase bifunctional cyclase/dehydratase, 1 protein
- Putative ketoacyl reductase (EC 1.3.1.-), 1 protein
- Actinorhodin polyketide dimerase (EC 1.-.-.-), 1 protein

Pathway: actinorhodin biosynthesis (antibiotic biosynthesis).
